chuk (ZFIN:ZDB-GENE-040426-1069)
Organism: Danio rerio
Type: Gene Ontology causal activity model

Annotated activities:
- chuk acts causally upstream of or within epiboly involved in gastrulation with mouth forming second [mutant phenotype: PMID 20692251]
- chuk acts causally upstream of or within not I-kappaB phosphorylation [direct assay: PMID 16051172]
- chuk acts causally upstream of or within central nervous system development [mutant phenotype: PMID 16051172]
- chuk acts causally upstream of or within negative regulation of canonical NF-kappaB signal transduction [direct assay: PMID 16051172]
- chuk acts causally upstream of or within negative regulation of apoptotic process [mutant phenotype: PMID 16051172]
- chuk acts causally upstream of or within somite specification [mutant phenotype: PMID 16051172]
- chuk has protein binding [physical interaction: PMID 16051172]